SK&F 83959
Meriones unguiculatus, Comparative Toxicogenomics Database, MeSH C080703

SK&F 83959 results in decreased expression of protein:
- ACTR1B, ACY1, ALDH6A1, ALDOB, ARNT2, BLVRB, C1QBP, CAP2, CAPZB, CDC42, CHCHD3, CHMP2A, CORO1A, CRKL, CTBP1, DDAH2, DLG4, DNAJB6, DPYSL2, DPYSL3, DPYSL4, DPYSL5, ECHS1, EIF4B, ENO3, ETFA, FAHD1, GLRX3, GNAI2, GNB3, GNB4, GOT1, GSTM7, HIBCH, HNRNPA1, HNRNPAB, HNRNPL, LMNA, MAP2K1, MDH1, MGLL, NAPB, NDUFS1, NIT2, NME1, NPM1, NSF, OAT, PDXP, PGAM1, PGK2, PHF24, PPID, PPP1CA, PPP2R1A, PSMA6, PSMC1, PTGR2, QDPR, SAE1, SCLY, SKP1, SNCB, SORD, STMN1, SUCLA2, TPI1, TUBA1B, TUBB2A, YWHAG, YWHAH, YWHAQ (PMID 25852303)

SK&F 83959 results in increased expression of protein:
- ACAT1, ACTG1, ATP5F1B, ATP5PD, CFL1, CLTA, CLTB, DCTN3, DDAH1, DLST, ENO2, GBLP, GNAT1, GOPC, HNRNPC, HNRNPH1, HNRNPH2, HNRNPH3, HNRNPK, IDH1, IDH3G, ITM2B, MDH2, MRPS22, NAPG, NDRG2, NECAP1, NFS1, NSFL1C, PCMT1, PDHA1, PSMA4, PTMS, PURA, PURB, RBBP4, SDCBP, SEPTIN2, SEPTIN4, SEPTIN5, SEPTIN7, SH3GLB1, SIRT2, SPARC, STX1A, SUOX, TARDBP, TMOD2, TPM4, UCHL1 (PMID 25852303)

SK&F 83959 affects the expression of protein:
- ACTA1, ADH1A, ALDOA, ALDOC, ATP5F1A, AUH, GAPDH, GLUD1, GLUL, GNAO1, GNB1, HNRNPA2B1, HNRNPA3, IDH3A, LASP1, LDHB, PCBP1, PDHB, PDIA3, PDXK, PGK1, SEPTIN3, SH3GL2, SYN2, TUFM, VDAC1, VDAC2, YWHAB, YWHAE, YWHAZ (PMID 25852303)
